SynGO synapse annotation of Sumo1
GO-CAM causal activity model. Organism: Mus musculus.
Rationale: "To determine whether Ubc9 co-stains with pre- and postsynaptic markers together with SUMO proteins, we first studied, with two different antibodies, whether SUMO1 could also partially localize with PSD95 and synaptophysin. Similarly to SUMO2/3, we found that SUMO1 is predominately a nuclear protein that partially localizes with the two synaptic markers (Supplementary Figures S6-S8). Quantitative analysis of the colocalization of SUMO1 with PSD95 and synaptophysin indicated a lower colocalization rate compared to SUMO2/3 (Supplementary Figures S7I,J and Table 1). Like SUMO2/3, also SUMO1 partially colocalized with PSD95 and synaptophysin independently of mitochondria (Supplementary Figure S9). We next used another antibody against Ubc9, raised in goat, to determine whether SUMO proteins localized with Ubc9 at PSD95 and synaptophysin positive loci. We confirmed that Ubc9 localizes with both PSD95 and synaptophysin, and it partially does so with SUMO2/3 and SUMO1 (Figures 3, 4).". Experimental description: M&M: "Primary Cultures - Hippocampal neurons were prepared from two-day-old CD1 mice as described (Restelli et al., 2010)." antibody: SUMO2/3 (4 μg/mL Abcam, #196278. Immunogen: recombinant full length protein corresponding to Human Sumo 2 amino acids 2-95) SUMO2/3 (4 μg/mL Cell Signaling, #18H8. Immunogen: synthetic peptide from the amino terminus of human SUMO2/3 with epitope centered at aminoacid 7) PSD95 (4 μg/mL NeuroMab clone K28/43) synaptophysin (4 μg/mL Sigma, #S5768) Ubc9 (2 μg/mL Abcam, ab21193) Ubc9 (4 μg/mL Abcam, ab33044) SUMO Antibody Production: "Custom SUMO 1 and SUMO2 antibody were made as previously described (Matsuzaki et al., 2015). Briefly, a peptide corresponding to SUMO1 N-terminal residues C-terminus residues 73-97 (IADNHTPKELGMEEEDVIEVYQEQT) and a peptide corresponding to SUMO2 N-terminal residues 3-24 (EEKPKEGVKTENDHINLKVAGQ) were chemically synthesized and used for polyclonal antibody generation in rabbits. The antigen used to raise the SUMO2 polyclonal antibody differs from SUMO3 by only 2 amino acids and likely recognizes SUMO3 as well."
Gene products: Sumo1

Annotated activities:
1. activity of Sumo1 [PMID 31749687]
   occurs in: postsynaptic cytosol (part of glutamatergic synapse (part of hippocampal formation)) [PMID 31749687]